An enzyme

Reaction:
  tetrahydropteroyl-(gamma-glutamyl)n + (n-1) H2O = 5,6,7,8-tetrahydrofolate + (n-1) L-glutamate

Reactions in KEGG:
  THF-polyglutamate + (n-1) H2O <=> Tetrahydrofolate + (n-1) L-Glutamate (R04242)

Substrates:
  tetrahydropteroyl-(gamma-glutamyl)n; (n-1) H2O

Products:
  5,6,7,8-tetrahydrofolate; (n-1) L-glutamate

Pathways:
  Folate biosynthesis (map00790)

This enzyme is folate gamma-glutamyl hydrolase.
EC 3.4.19.9
Class: Hydrolases > Acting on peptide bonds (peptidases) > Omega peptidases
Systematic name: tetrahydropteroyl-poly-gamma-glutamyl gamma-glutamyl hydrolase
Also called: GGH (gene name); conjugase; folate conjugase; lysosomal gamma-glutamyl carboxypeptidase; gamma-Glu-X carboxypeptidase; pteroyl-poly-gamma-glutamate hydrolase; carboxypeptidase G; folic acid conjugase; poly(gamma-glutamic acid) endohydrolase; polyglutamate hydrolase; poly(glutamic acid) hydrolase II; pteroylpoly-gamma-glutamyl hydrolase; gamma-glutamyl hydrolase

Comment:
  The enzyme, which occurs only in animals and plants, can be either endo- and/or exopeptidase. It acts on tetrahydropteroyl polyglutamates and their modified forms, as well as the polyglutamates of the folate breakdown product N-(4-aminobenzoyl)-L-glutamate (pABA-Glu). The initial cleavage may release either monoglutamate or poly-gamma-glutamate of two or more residues, depending on the specific enzyme. For example, GGH1 from the plant Arabidopsis thaliana cleaves pentaglutamates, mainly to di- and triglutamates, whereas GGH2 from the same organism yields mainly monoglutamates. The enzyme is lysosomal (and secreted) in animals and vacuolar in plants. In peptidase family C26.

Orthologs:
  gamma-glutamyl hydrolase (GGH, K01307): human GGH; Arabidopsis GGH1, GGH3, GGH2

History:
  EC 3.4.19.9 created 1972 as EC 3.4.12.10, transferred 1978 to EC 3.4.22.12, transferred 1992 to EC 3.4.19.9, modified 1997, modified 2018

References:
  McGuire JJ and Coward JK. Pteroylpolyglutamates: biosynthesis, degradation and function. In: Blakley RL, Benkovic SJ (eds). Folates and Pterins. New York: John Wiley and Sons; 1984. p. 135-191.
  Wang Y et al. The properties of the secreted gamma-glutamyl hydrolases from H35 hepatoma cells. Biochim Biophys Acta 1164:227-35 (1993) PMID:8343522
  Yao R et al. Effects of gamma-glutamyl hydrolase on folyl and antifolylpolyglutamates in cultured H35 hepatoma cells. Mol Pharmacol 48:505-11 (1995) PMID:7565632
  Yao R et al. Human gamma-glutamyl hydrolase: cloning and characterization of the enzyme expressed in vitro. Proc Natl Acad Sci U S A 93:10134-8 (1996) PMID:8816764
  Yao R et al. Identification, cloning, and sequencing of a cDNA coding for rat gamma-glutamyl hydrolase. J Biol Chem 271:8525-8 (1996) PMID:8621474
  Orsomando G et al. Plant gamma-glutamyl hydrolases and folate polyglutamates: characterization, compartmentation, and co-occurrence in vacuoles. J Biol Chem 280:28877-84 (2005) PMID:15961386
  Akhtar TA et al. Tomato gamma-glutamylhydrolases: expression, characterization, and evidence for heterodimer formation. Plant Physiol 148:775-85 (2008) PMID:18757550
